Pathway figure: SOX9: Advances in Gynecological Malignancies
Paper: SOX9: Advances in Gynecological Malignancies. Huan Chen, et al. Front Oncol. 2021;11:768264. PMC8645898, F2
Automatic matches of the figure's words to Homo sapiens gene names (unchecked): MIR185, LINC00115, HK2, LINC01132, TUBB3, SOX9

Caption: The regulation mechanism of SOX9 in ovarian cancer. In most studies of ovarian cancer, SOX9 plays an oncogene role. Upregulation of SOX9 expression promotes Stertoli cell differentiation, ovarian cancer cell survival under hypoxia, MCS formation, chemoresistance, growth, development, CSC stemness, migration, invasion, initiation and progression. Promoting the expression of certain miRNAs can inhibit the expression of SOX9 and thus suppress ovarian cancer. Wnt/β-catenin pathway is also an important pathway, and downregulation of SOX9 expression can inhibit it then suppress ovarian cancer chemoresistance, growth, development, CSC stemness. Each color represent a regulation mechanism of SOX9.
